# MOROHASHI_META-ANALYSIS_GL3DM_4H_UP

Organism: Arabidopsis thaliana
Source: PlantGSEA

Up-regulated genes from meta-analysis (q<0.05) by GL3 DM 4hrs (Table S 2 PubmedID:19247443)

Genes (213):
ABF3, ANNAT1, APL3, ARFB1A, ARR6, AT1G06790, AT1G08750, AT1G09230, AT1G09390, AT1G09680, AT1G11090, AT1G15810, AT1G19690, AT1G21140, AT1G31500, AT1G34380, AT1G47740, AT1G50290, AT1G51160, AT1G62730, AT1G63840, AT1G66100, AT1G66180, AT1G67360, AT1G70100,
AT1G70790, AT1G71480, AT1G75730, AT1G75760, AT1G75900, AT2G16990, AT2G18600, AT2G25250, AT2G28605, AT2G32450, AT2G35155, AT2G37750, AT2G38370, AT2G40780, AT2G41410, AT2G44120, AT2G44130, AT2G44140, AT2G44420, AT3G04650, AT3G06410, AT3G06440, AT3G07300, AT3G09050, AT3G12685,
AT3G13000, AT3G13310, AT3G15140, AT3G16120, AT3G19480, AT3G19680, AT3G22104, AT3G22970, AT3G30300, AT3G43740, AT3G48640, AT3G48710, AT3G52390, AT3G52740, AT3G59300, AT3G60370, AT3G60480, AT3G60810, AT4G08280, AT4G08690, AT4G13800, AT4G19420, AT4G19670, AT4G22720, AT4G23620,
AT4G27240, AT4G27560, AT4G27570, AT4G28740, AT4G28780, AT4G35910, AT4G39960, AT5G01010, AT5G06865, AT5G09670, AT5G11410, AT5G12440, AT5G12980, AT5G13520, AT5G14450, AT5G19850, AT5G23690, AT5G37990, AT5G38690, AT5G39980, AT5G40600, AT5G40660, AT5G42310, AT5G48340, AT5G49410,
AT5G49945, AT5G50740, AT5G50760, AT5G52030, AT5G52810, AT5G53500, AT5G56910, AT5G57250, AT5G59480, AT5G59900, AT5G61570, AT5G63520, AT5G67130, ATB' DELTA, ATDUF1, ATO, BAM5, BAM6, BEH2, BGAL8, BGL2, BPC2, BRXL4, BSM, Cand1,
CAT2, ChlAKR, CINV2, CLC-A, COBL2, cPT4, CRR28, CXIP2, CYB-1, CYP72A11, DCP2, DFR, DG1, DTX35, EIF3G1, EIN3, EMB2777, EXL2, EXL3, EXL5, FDH, FLA13, FZL, G3Pp4, G6PD4,
GASA1, GATL7, GSTU16, GTB1, HK2, HON4, HR4, HSFA7A, HTA7, ICR1, iqd2, KEA2, KLCR2, LAZ1, LCAT3, LRS1, LUL1, MES12, MK, MLP43, MPK19, MSL6, MUG7, MYB4, NPGR1,
OCP3, OST1, PAA1, PDIL1-5, PDIL1-6, PGIP1, PGM, PnsB2, PPa2, PRL, REV3, ROP2, RP1, RPP4, SCAMP4, SEP2, SGT1B, SRT2, SUC2, TAR2, TBL16, TGA7, TRANS11, TRM17, TSBtype2,
TT5, UPB1, VTE1, WDL1, WRKY8, WSIP2, XPB1, XPB2, XRN4, XTH24, XTH28, XTH9, YLS5

Collection: Literature
